N(pros)-phospho-L-histidyl-[protein] (cpd43293) in ModelSEED biochemistry

Formed in:
- ATP + L-histidyl-[protein] <=> ADP + H+ + N(pros)-phospho-L-histidyl-[protein] (rxn49501)
- Phosphoenolpyruvate + L-histidyl-[protein] <=> Pyruvate + N(pros)-phospho-L-histidyl-[protein] (rxn49576)
Consumed in:
- alpha-Mannosylglycerate [outside] + N(pros)-phospho-L-histidyl-[protein] [inside] <=> 2(alpha-D-Mannosyl-6-phosphate)-D-glycerate [inside] + L-histidyl-[protein] [inside] (rxn50170)
- D-Mannitol [outside] + N(pros)-phospho-L-histidyl-[protein] [inside] <=> D-mannitol, 1-(dihydrogenphosphate) [inside] + L-histidyl-[protein] [inside] (rxn50180)
- D-Glucose [outside] + N(pros)-phospho-L-histidyl-[protein] [inside] <=> D-glucose-6-phosphate [inside] + L-histidyl-[protein] [inside] (rxn50181)
- TRHL [outside] + N(pros)-phospho-L-histidyl-[protein] [inside] <=> Trehalose 6-phosphate [inside] + L-histidyl-[protein] [inside] (rxn50182)
- (2R)-2-{[(2R,3R,4R,5S,6R)-3-acetamido-2,5-dihydroxy-6-(hydroxymethyl)oxan-4-yl]oxy}propanoate [outside] + N(pros)-phospho-L-histidyl-[protein] [inside] <=> N-Acetyl-beta-muramate 6-phosphate [inside] + L-histidyl-[protein] [inside] (rxn50185)
- Chitobiose [outside] + N(pros)-phospho-L-histidyl-[protein] [inside] <=> chitobiose-6-phosphate [inside] + L-histidyl-[protein] [inside] (rxn50186)
- GLUM [outside] + N(pros)-phospho-L-histidyl-[protein] [inside] <=> D-Glucosamine phosphate [inside] + L-histidyl-[protein] [inside] (rxn50637)
- LACT [outside] + N(pros)-phospho-L-histidyl-[protein] [inside] <=> Lactose-6-phosphate [inside] + L-histidyl-[protein] [inside] (rxn51542)
- L-Ascorbate [outside] + N(pros)-phospho-L-histidyl-[protein] [inside] <=> L-ascorbate 6-phosphate [inside] + L-histidyl-[protein] [inside] (rxn51546)
- Sorbitol [outside] + N(pros)-phospho-L-histidyl-[protein] [inside] <=> D-glucitol 6-phosphate [inside] + L-histidyl-[protein] [inside] (rxn51547)
- H2O + N(pros)-phospho-L-histidyl-[protein] <=> Phosphate + L-histidyl-[protein] (rxn52535)
- D-Mannose [outside] + N(pros)-phospho-L-histidyl-[protein] [inside] <=> D-mannose-6-phosphate [inside] + L-histidyl-[protein] [inside] (rxn52771)
- Sucrose [inside] + N(pros)-phospho-L-histidyl-[protein] [outside] <=> Sucrose 6-phosphate [inside] + L-histidyl-[protein] [inside] (rxn52772)
- N-Acetyl-D-glucosamine [outside] + N(pros)-phospho-L-histidyl-[protein] [inside] <=> N-Acetyl-D-glucosamine 6-phosphate [inside] + L-histidyl-[protein] [inside] (rxn52773)
- Dulcose [outside] + N(pros)-phospho-L-histidyl-[protein] [inside] <=> Galactitol 1-phosphate [inside] + L-histidyl-[protein] [inside] (rxn52775)
- D-Fructose [outside] + N(pros)-phospho-L-histidyl-[protein] [inside] <=> D-fructose-1-phosphate [inside] + L-histidyl-[protein] [inside] (rxn52776)
- Glucosaminate [outside] + N(pros)-phospho-L-histidyl-[protein] [inside] <=> 6-Phospho-D-glucosaminate [inside] + L-histidyl-[protein] [inside] (rxn52777)
- Galactose [outside] + N(pros)-phospho-L-histidyl-[protein] [inside] <=> 6-Phospho-D-galactose [inside] + L-histidyl-[protein] [inside] (rxn52778)
- CELB [outside] + N(pros)-phospho-L-histidyl-[protein] [inside] <=> CPD-15978 [inside] + L-histidyl-[protein] [inside] (rxn52783)
- keto-L-sorbose [outside] + N(pros)-phospho-L-histidyl-[protein] [inside] <=> L-Sorbose 1P [inside] + L-histidyl-[protein] [inside] (rxn52784)
- Maltose [outside] + N(pros)-phospho-L-histidyl-[protein] [inside] <=> maltose-6-phosphate [inside] + L-histidyl-[protein] [inside] (rxn52785)
- O-[-2-acetamido-3-O-(D-1-carboxyethyl)-2-deoxy-beta-D-glucopyranosyl]-2-deoxy-D-glucose [outside] + N(pros)-phospho-L-histidyl-[protein] [inside] <=> 6-phospho-N-acetyl-beta-D-muramate-(1->4)-N-acetyl-D-glucosamine [inside] + L-histidyl-[protein] [inside] (rxn56166)